Mechanistically distinct regulation of VEGF secretion in MDA-MB-231 TNBC and T47D (ER+/PR+/HER2-) cells
Co-Expression of VEGF and IL-6 Family Cytokines is Associated with Decreased Survival in HER2 Negative Breast Cancer Patients: Subtype-Specific IL-6 Family Cytokine-Mediated VEGF Secretion. Ken Tawara, et al. Transl Oncol. 2019 Feb;12(2):245-255. PMC6234768, F6

Mechanistically distinct regulation of VEGF secretion in MDA-MB-231 TNBC and T47D (ER+/PR+/HER2-) cells. A) The VEGF promoter can be activated by various transcription factors. B) In MDA-MB-231 cells, OSM mediates VEGF secretion by activating the STAT3 signaling pathway downstream of the OSMR (OSMRβ + gp130). In T47D cells, OSM regulates VEGF secretion via both HIF1α and the STAT3 signaling pathway.

Text mining of the figure suggests these Homo sapiens genes: EGR1, SP1, LIF, OSM, HIF1A
Text mining of the figure suggests these Mus musculus genes: Sp1, pr, Lif, Om, Osm, Hif1a, Stat3
